potassium voltage-gated channel KQT-like subfamily member 1
KEGG ortholog K04926
Symbol: KCNQ1, KV7.1

Pathways:
Adrenergic signaling in cardiomyocytes (map04261)
Cholinergic synapse (map04725)
Gastric acid secretion (map04971)
Pancreatic secretion (map04972)
Protein digestion and absorption (map04974)
Vibrio cholerae infection (map05110)

Diseases:
Long QT syndrome (H00720)
Short QT syndrome (H00725)
Atrial fibrillation (H00731)
Jervell and Lange-Nielsen syndrome (H02091)

Functional classification:
KEGG Orthology (KO) > Brite Hierarchies > Protein families: signaling and cellular processes > Ion channels
Ion channels > Voltage-gated cation channels > Potassium channel, voltage-gated (Kv)

Genes in model organisms:
Homo sapiens (human): KCNQ1
Mus musculus (house mouse): Kcnq1
Caenorhabditis elegans (nematode): kqt-3
Rattus norvegicus (rat): Kcnq1
Danio rerio (zebrafish): kcnq1.1, kcnq1.2

Cross-references:
GO: 0005251
TC: 1.A.1.15.1 1.A.1.15.6

References:
Sanguinetti MC et al. Coassembly of K(V)LQT1 and minK (IsK) proteins to form cardiac I(Ks) potassium channel. Nature 384:80-3 (1996) PMID:8900283
